# Rtn3-Zfyve27 complex
Organism: Mus musculus
Source: CORUM 5.0

Subunits:
- Rtn3
- Zfyve27